Caption: The green box represents T. pseudonana, the yellow box represents C. atlanticus. Upregulated (red) and downregulated (blue) T. pseudonana genes involved in cell cycle progression, amino acid metabolism, and chitin biosynthesis are shown. Colored letters and arrows represent up or downregulated genes, grey arrows represent genes that are not differentially expressed. Arrows with dots indicate intermediate steps not shown in the pathway. C. atlanticus auxotrophic amino acid residues are derived from van Tol et al., 2017 [], and potential interacting metabolites are indicated with the curved grey arrows.
Paper: Flavobacterial exudates disrupt cell cycle progression and metabolism of the diatom Thalassiosira pseudonana. Zinka Bartolek, et al. ISME J. 2022 Dec;16(12):2741-2751. PMC9666458, F6
Pathway figure: T. pseudonana transcriptional changes in response to C. atlanticus filtrate
